RPL13AP6 (Homo sapiens): relations recorded in Comparative Toxicogenomics Database

RPL13AP6 is affected by 17beta-estradiol [PMID 23019147]; Lactic Acid [PMID 30851411]; cadmium atom [PMID 24376830]; chloropicrin [PMID 26352163]; cisplatin [PMID 27392435]; temozolomide [PMID 31758290].